An enzyme

## Reaction
* [R-phycocyanin alpha-subunit]-Cys84-phycourobilin = apo-[R-phycocyanin alpha-subunit] + (2R,3E)-phycoerythrobilin

## Substrates
* [R-phycocyanin alpha-subunit]-Cys84-phycourobilin

## Products
* apo-[R-phycocyanin alpha-subunit]; (2R,3E)-phycoerythrobilin

The enzyme described above: R-phycocyanin alpha-cysteine-84 phycourobilin lyase/isomerase
EC 4.4.1.33
Class: Lyases > Carbon-sulfur lyases > Carbon-sulfur lyases (only sub-subclass identified to date)
Systematic name: [R-phycocyanin alpha-subunit]-Cys84-phycourobilin:(2R,3E)-phycoerythrobilin lyase/isomerase
Also called: rpcG (gene name)

## Comment
* The enzyme, characterized from the cyanobacterium Synechococcus sp. WH8102, catalyses the covalent attachment of the phycobilin chromophore phycoerythrobilin to cysteine 84 of the alpha subunit of the phycobiliprotein R-phycocyanin and its isomerization to phycourobilin.

## Orthologs
* R-phycocyanin alpha-cysteine-84 phycourobilin lyase/isomerase (rpcG, K20713)

## History
* EC 4.4.1.33 created 2015

## References
* Blot N et al. Phycourobilin in trichromatic phycocyanin from oceanic cyanobacteria is formed post-translationally by a phycoerythrobilin lyase-isomerase. J Biol Chem 284:9290-8 (2009) PMID:19182270
